Organism: Haemophilus influenzae (strain ATCC 51907 / DSM 11121 / KW20 / Rd)

Sub-pathway: malonyl-CoA from acetyl-CoA
Step 1 of 1: Acetyl-coenzyme A carboxylase carboxyl transferase subunit alpha, gene accA (HI_0406), UniProt P43872, EC 2.1.3.15
  N(6)-carboxybiotinyl-L-lysyl-[protein] + acetyl-CoA = N(6)-biotinyl-L-lysyl-[protein] + malonyl-CoA [RHEA:54728]
  Location: Cytoplasm
  Evidence for the pathway: by sequence model
Step 1 of 1: Biotin carboxylase, gene accC (HI_0972), UniProt P43873, EC 6.3.4.14
  N(6)-biotinyl-L-lysyl-[protein] + hydrogencarbonate + ATP = N(6)-carboxybiotinyl-L-lysyl-[protein] + ADP + phosphate + H(+) [RHEA:13501]
  Cofactors: Mg(2+), Mn(2+)
  Evidence for the pathway: by similarity
Step 1 of 1: Acetyl-coenzyme A carboxylase carboxyl transferase subunit beta, gene accD (HI_1260), UniProt P43778, EC 2.1.3.15
  N(6)-carboxybiotinyl-L-lysyl-[protein] + acetyl-CoA = N(6)-biotinyl-L-lysyl-[protein] + malonyl-CoA [RHEA:54728]
  Cofactors: Zn(2+)
  Location: Cytoplasm
  Evidence for the pathway: by sequence model

Pathway: malonyl-CoA biosynthesis (lipid metabolism) in Haemophilus influenzae (strain ATCC 51907 / DSM 11121 / KW20 / Rd).
